Kinetic measurements of one enzymatic reaction
Bos taurus: inositol-phosphate phosphatase (EC 3.1.3.25), IMPA1 (P20456). Source: The purification and properties of myo-inositol monophosphatase from bovine brain (PMID 2833231).
  forward direction; tissue brain; cofactor Mg2+; rate law Michaelis-Menten; pH 8, 37 °C; Km(1D-myo-Inositol 3-phosphate) 0.00019 ± 8e-05 M, concentration(Mg2+) 0.003 M, concentration(1D-myo-Inositol 3-phosphate) 0.0002 to 0.001 M, Vmax 0.0002833 ± 4.5e-05 mol s^-1 g^-1
Escherichia coli: inositol-phosphate phosphatase (EC 3.1.3.25).
  forward direction; recombinant; pH 8, 37 °C; concentration(1D-myo-Inositol 3-phosphate) 3e-05 to 0.002 M, concentration(Mg2+) 0.006 M, Vmax 4.433e-05 ± 1.5e-06 mol s^-1 g^-1, Km(1D-myo-Inositol 3-phosphate) 7.9e-05 ± 1.1e-05 M
Homo sapiens: inositol-phosphate phosphatase (EC 3.1.3.25), IMPA1 (P29218). Source: Brain inositol monophosphatase identified as a galactose 1-phosphatase (PMID 9462881).
  forward direction; tissue brain
Lilium longiflorum: inositol-phosphate phosphatase (EC 3.1.3.25). Source: myo-Inositol-1-Phosphatase from the Pollen of Lilium longiflorum Thunb (PMID 16662572).
  forward direction; tissue pollen; cofactor Mg2+; pH 8.5, 37 °C; Km(1D-myo-Inositol 3-phosphate) 8.2e-05 M, concentration(Mg2+) 0.004 M
Rattus norvegicus: inositol-phosphate phosphatase (EC 3.1.3.25). Source: Dephosphorylation of 1D-myo-inositol 1,4-bisphosphate in rat liver (PMID 2848493).
  forward direction; tissue liver; concentration(1D-myo-Inositol 3-phosphate) 1e-08 to 5e-08 M, unimolecular rate constant 0.069 ± 0.001 s^-1
  forward direction; tissue liver; inhibited by Li+; concentration(1D-myo-Inositol 3-phosphate) 1e-08 to 5e-08 M, IC50(Li+) 1e-05 M
Rattus norvegicus: inositol-phosphate phosphatase (EC 3.1.3.25). Source: Pathways of dephosphorylation of 1-D-myo-inositol 1,4,5-trisphosphate in GH3 pituitary tumor cells (PMID 8392378).
  forward direction; tissue GH3 cell; activated by Mg2+; rate law Michaelis-Menten; pH 7.2, 37 °C; concentration(Mg2+) 0.004 M, Vmax 8.5e-09 mol s^-1 g^-1, Km(1D-myo-Inositol 3-phosphate) 3e-05 M
  forward direction; tissue GH3 cell; activated by Mg2+; inhibited by myo-Inositol 4-phosphate; rate law Competitive inhibition; pH 7.2, 37 °C; Km(1D-myo-Inositol 3-phosphate) 3e-05 M, Vmax 8.5e-09 mol s^-1 g^-1, concentration(Mg2+) 0.004 M, Ki(myo-Inositol 4-phosphate) 1e-05 M
Rattus norvegicus: inositol-phosphate phosphatase (EC 3.1.3.25), Impa1 (P97697). Source: Purification and properties of myo-inositol-1-phosphatase from rat brain (PMID 2999094).
  forward direction; tissue brain; rate law Michaelis-Menten; pH 7.4, 37 °C; concentration(1D-myo-Inositol 3-phosphate) 0 to 0.001 M, Km(1D-myo-Inositol 3-phosphate) 0.00012 M
  forward direction; tissue brain; inhibited by Ca2+; cofactor Mg2+; rate law Competitive inhibition; pH 7.4, 37 °C; Ki(Ca2+) 2e-05 M, concentration(1D-myo-Inositol 3-phosphate) 0.001 M, concentration(Ca2+) 5e-05 M, concentration(Mg2+) 0 to 0.002 M
  forward direction; tissue brain; inhibited by Cu2+; cofactor Mg2+; rate law Competitive inhibition; pH 7.4, 37 °C; concentration(Cu2+) 5e-05 M, concentration(Mg2+) 0 to 0.002 M, concentration(1D-myo-Inositol 3-phosphate) 0.001 M, Ki(Cu2+) 3e-05 M
  forward direction; tissue brain; inhibited by Mn2+; cofactor Mg2+; rate law Competitive inhibition; pH 7.4, 37 °C; concentration(Mg2+) 0 to 0.002 M, Ki(Mn2+) 3e-06 M, concentration(Mn2+) 5e-05 M, concentration(1D-myo-Inositol 3-phosphate) 0.001 M
  forward direction; tissue brain; inhibited by Li+; rate law Uncompetitive inhibition; pH 7.4, 37 °C; Ki(Li+) 0.0003 M, concentration(1D-myo-Inositol 3-phosphate) 0.0001 to 0.001 M, concentration(Li+) 0.0001 to 0.0005 M

Reaction: H2O + 1D-myo-Inositol 3-phosphate <-> Phosphate + myo-Inositol (SABIO-RK)